2-iminobutanoate/2-iminopropanoate deaminase
KEGG ortholog K09022
Symbol: ridA, tdcF, RIDA
EC: 3.5.99.10

Reactions catalysed:
2-Iminobutanoate + H2O <=> 2-Oxobutanoate + Ammonia (R11098)
2-Iminopropanoate + H2O <=> Pyruvate + Ammonia (R11099)

Functional classification:
KEGG Orthology (KO) > Not Included in Pathway or Brite > Unclassified: metabolism > Enzymes with EC numbers
Enzymes > 3. Hydrolases > 3.5  Acting on carbon-nitrogen bonds, other than peptide bonds > 3.5.99  In other compounds > 3.5.99.10  2-iminobutanoate/2-iminopropanoate deaminase

Genes in model organisms:
Homo sapiens (human): RIDA
Mus musculus (house mouse): Rida
Drosophila melanogaster (fruit fly): UK114
Caenorhabditis elegans (nematode): C23G10.2
Arabidopsis thaliana (thale cress): AT3G20390
Escherichia coli K-12 MG1655: tdcF, ridA
Bacillus subtilis subsp. subtilis 168: yabJ
Rattus norvegicus (rat): Rida
Danio rerio (zebrafish): rida
Oryza sativa japonica (Japanese rice): 4343379
Synechocystis sp. PCC 6803: slr0709

Cross-references:
COG: COG0251

References:
Lambrecht JA et al. Conserved YjgF protein family deaminates reactive enamine/imine intermediates of pyridoxal 5'-phosphate (PLP)-dependent enzyme reactions. J Biol Chem 287:3454-61 (2012) doi:10.1074/jbc.M111.304477
